Enzyme: HPr
Species: Bacillus subtilis
Database: iPTMnet
Note: the organism is that of the substrates

Substrates (phosphorylation sites) (4):
- glcT (transcriptional antiterminator (BglG family)): H211 (UniProt); PMID 14527945
- levD (phosphotransferase system (PTS) fructose-specific enzyme IIA component): H9 (UniProt); PMID 9033408
- sacY (transcriptional antiterminator): H207 (UniProt); H269 (UniProt); H99 (UniProt); PMID 9202047, 11580842
- manR (transcriptional DNA-binding activator): H334 (UniProt); H393 (UniProt); PMID 23551403
